Regulog: MdcY - Comamonadaceae
Species: Comamonadaceae
Database: RegPrecise 3
Biological process: Malonate metabolism
Regulator family: GntR/Others
Regulator type: Transcription factor
Genomes: Rhodoferax ferrireducens DSM 15236 (11 genes); Leptothrix cholodnii SP-6 (9 genes); Methylibium petroleiphilum PM1 (9 genes)
Most common sites: ATGTATACAT, TTGCATACCA, TGGTATGCAA, ATGTATACGT, ACGTATACAT

Regulated gene orthologs, most conserved first:
- mdcY (Transcriptional regulator of malonate metabolism, GntR family): 3 of 3 genomes (Rfer_1839, Lcho_0081, Mpe_A2899)
- mdcA (Malonate decarboxylase, alpha subunit): 3 of 3 genomes (Rfer_1843, Lcho_0079, Mpe_A2895)
- mdcC (Malonate decarboxylase delta subunit, acyl-carrier protein): 3 of 3 genomes (Rfer_1844, Lcho_0078, Mpe_A2894)
- mdcD (Malonate decarboxylase, beta subunit): 3 of 3 genomes (Rfer_1845, Lcho_0077, Mpe_A2893)
- mdcE (Malonate decarboxylase gamma subunit): 3 of 3 genomes (Rfer_1846, Lcho_0076, Mpe_A2892)
- mdcB (Triphosphoribosyl-dephospho-CoA synthetase (EC 2.7.8.25)): 3 of 3 genomes (Rfer_1848, Lcho_0074, Mpe_A2891)
- mdcG (holo-ACP synthase, malonate decarboxylase-specific): 2 of 3 genomes (Rfer_1847, Lcho_0075)
- mdcH (Malonyl CoA acyl carrier protein transacylase (EC 2.3.1.39)): 2 of 3 genomes (Rfer_1849, Lcho_0073)
- Aave_1513 (putative exported protein): 2 of 3 genomes (Lcho_0080, Mpe_A2898)
- matP (TRAP malonate transporter, periplasmic subunit): 1 of 3 genomes (Rfer_1840)
- matQ (TRAP malonate transporter, small permease subunit): 1 of 3 genomes (Rfer_1841)
- matM (TRAP malonate transporter, large permease subunit): 1 of 3 genomes (Rfer_1842)
- mdcR (Malonate utilization transcriptional regulator, LysR family): 1 of 3 genomes (Mpe_A2897)
- matC (malonate transporter): 1 of 3 genomes (Mpe_A2896)
